GntR regulon
Staphylococcus capitis SK14, RegPrecise 3

Biological process: Gluconate utilization
Effector: Gluconate
Regulator family: GntR/Others
Regulator locus tag: STACA0001_1009
Regulog: GntR - Staphylococcaceae
Regulator type: Transcription factor
Regulation mode: repressor
Size: 3 genes in 1 operons
Method: comparative genomics reconstruction; positions are relative to the first gene's start codon

Regulated operons:
Operon gntR-gntK-gntP
  Site: ATACTTGTATACAAGTTA at -46 (score 6.5)
  gntR (STACA0001_1009): gluconate operon transcriptional repressor
  gntK (STACA0001_1010): gluconokinase
  gntP (STACA0001_1011): gluconate permease
